Verapamil
Rattus, Comparative Toxicogenomics Database, MeSH D014700

Verapamil results in decreased activity of protein:
- ABCB1, ABCC2 (PMID 16026006)
